# Mediator
Organism: Homo sapiens
Source: SignaLink function, function

Members (177):
1. ABL1, ABL2, AKT1, AKT2, ANAPC2, ARHGEF15, ATM, AXIN1, AXIN2, BRAF, CAV2, CDC42, CDK14, CDK5, CDK8, CHUK, CSK, CSNK1A1, CSNK1E, CSNK1G1, CSNK2A1, CTNNB1, DAAM1, DAB1, DACT2, DAXX, DIXDC1, DLK1, DVL1, DVL2, DVL3, EIF3I, ERBIN, FER, FGFR1, FRAT1, GAB1, GAS6, GLI1, GLIS2, GLMN, GRAP, GRB14, GRK2, GRK5, GSK3A, GSK3B, HRAS, IRAK1, IRAK2
2. IRS1, IRS2, ITK, ITSN1, JAK1, JAK2, JAK3, KHDRBS1, KRAS, LCP2, LRP5, LRRFIP2, LRRK2, MAP2K1, MAP2K2, MAP2K3, MAP2K4, MAP2K5, MAP2K6, MAP2K7, MAP3K1, MAP3K10, MAP3K11, MAP3K12, MAP3K13, MAP3K2, MAP3K20, MAP3K3, MAP3K4, MAP3K5, MAP3K6, MAP3K7, MAP3K8, MAP3K9, MAP4K1, MAP4K2, MAP4K3, MAP4K4, MAP4K5, MAPK1, MAPK10, MAPK11, MAPK12, MAPK13, MAPK14, MAPK3, MAPK7, MAPK8, MAPK9, MAPKAPK2
3. MAPKAPK3, MAPKAPK5, MARK2, MATK, MINK1, MTMR4, MTOR, NCOA2, NRAS, NRIP1, PAK1, PAK2, PDPK1, PELI1, PI4K2B, PIK3CG, PIK3R1, PIK3R2, PIP5K1A, PLCG1, PRKACA, PRKCQ, PRKCZ, PRKD1, PSTPIP1, PTK2, PTK2B, PTK6, PTPRF, PTPRT, RAC1, RAD51, RAD9A, RAF1, RANBP9, RAP1B, RHEB, RND1, ROCK1, RPS6KA1, RPS6KA4, RPS6KA5, RPS6KB1, RRAS, SGK1, SH2B1, SHC1, SHC2, SHC3, SIK1
4. SMAD1, SMAD2, SMAD3, SMAD5, SMAD6, SMO, SOS1, SRC, STK39, STK4, STRAP, SYK, SYNJ1, TAOK1, TAOK2, TGFB1I1, TNS2, TP73, TRAF6, TSC1, TSC2, TYK2, VAV1, WASL, WWOX, YAP1, ZAP70